Organism: Homo sapiens
Source: UniProt family, subfamily

Members (5):
ABCG1, ABCG2, ABCG4, ABCG5, ABCG8

Category: Eye pigment precursor importer (TC 3.A.1.204)